MNXR169193: reaction in the MetaNetX namespace

Reaction: GDP (MNXM1103285) + a neolactoside III(3)-alpha-Fuc-nLc6Cer(d18:1(4E)) (MNXM163319) = GDP-beta-L-fucose (MNXM1364176) + a neolactoside nLc6Cer(d18:1(4E)) (MNXM43846)
Not balanced or not checked.
Compounds:
- GDP (MNXM1103285; chebi:58189), C10H12N5O11P2, charge -3, SMILES NC1=NC2=C(N=CN2[C@@H]2O[C@H](COP(=O)([O-])OP(=O)([O-])[O-])[C@@H](O)[C@H]2O)C(=O)N1
- a neolactoside III(3)-alpha-Fuc-nLc6Cer(d18:1(4E)) (MNXM163319; chebi:90307), C65H112N3O37*, charge 0, SMILES [*]C(=O)N[C@@H](CO[C@@H]1O[C@H](CO)[C@@H](O[C@@H]2O[C@H](CO)[C@H](O)[C@H](O[C@@H]3O[C@H](CO)[C@@H](O[C@@H]4O[C@H](CO)[C@H](O)[C@H](O[C@@H]5O[C@H](CO)[C@@H](O[C@@H]6O[C@H](CO)[C@H](O)[C@H](O)[C@H]6O)[C@H](O)[C@H]5NC(C)=O)[C@H]4O)[C@H](O[C@@H]4O[C@@H](C)[C@@H](O)[C@@H](O)[C@@H]4O)[C@H]3NC(C)=O)[C@H]2O)[C@H](O)[C@H]1O)[C@H](O)/C=C/CCCCCCCCCCCCC
- GDP-beta-L-fucose (MNXM1364176; chebi:57273), C16H23N5O15P2, charge -2, SMILES C[C@@H]1O[C@H](OP(=O)([O-])OP(=O)([O-])OC[C@H]2O[C@@H](N3C=NC4=C3N=C(N)NC4=O)[C@H](O)[C@@H]2O)[C@@H](O)[C@H](O)[C@@H]1O
- a neolactoside nLc6Cer(d18:1(4E)) (MNXM43846; chebi:61610), C59H102N3O33*, charge 0, SMILES [*]C(=O)N[C@@H](CO[C@@H]1O[C@H](CO)[C@@H](O[C@@H]2O[C@H](CO)[C@H](O)[C@H](O[C@@H]3O[C@H](CO)[C@@H](O[C@@H]4O[C@H](CO)[C@H](O)[C@H](O[C@@H]5O[C@H](CO)[C@@H](O[C@@H]6O[C@H](CO)[C@H](O)[C@H](O)[C@H]6O)[C@H](O)[C@H]5NC(C)=O)[C@H]4O)[C@H](O)[C@H]3NC(C)=O)[C@H]2O)[C@H](O)[C@H]1O)[C@H](O)/C=C/CCCCCCCCCCCCC

The same reaction in each source database:
- Rhea 48336: a neolactoside nLc6Cer(d18:1(4E)) + GDP-beta-L-fucose = a neolactoside III(3)-alpha-Fuc-nLc6Cer(d18:1(4E)) + GDP + H(+)
